References for The Reagent-mediated Membrane Protein Extraction/Renaturation (RMPER) Family (TC 8.D.6)

Castillo-Sánchez, J.C., A. Cruz, and J. Pérez-Gil. (2021). Structural hallmarks of lung surfactant: Lipid-protein interactions, membrane structure and future challenges. Arch Biochem Biophys 703: 108850.
Cordwell, S.J. (2008). Sequential extraction of proteins by chemical reagents. Methods Mol Biol 424: 139-146.
Guagliardo, R., J. Pérez-Gil, S. De Smedt, and K. Raemdonck. (2018). Pulmonary surfactant and drug delivery: Focusing on the role of surfactant proteins. J Control Release 291: 116-126.
Kleinschmidt, J.H. (2015). Folding of β-barrel membrane proteins in lipid bilayers - Unassisted and assisted folding and insertion. Biochim. Biophys. Acta. 1848: 1927-1943.
Roman, E.A. and F.L. González Flecha. (2014). Kinetics and thermodynamics of membrane protein folding. Biomolecules 4: 354-373.